# SSBP3
Organism: Homo sapiens
Identifier: Q9BWW4
Protein name: Single-stranded DNA-binding protein 3

Regulation collected from pathway and interaction resources:
ATR (Serine/threonine-protein kinase ATR) acts on SSBP3 [SPIKE; PMID 17478428]
LCK (Tyrosine-protein kinase Lck) activates SSBP3 [PhosphoSite, SIGNOR, iPTMnet; PMID 18080319]
MYC (Myc proto-oncogene protein) inhibits SSBP3 [SPIKE; PMID 17093053]
Signalling regulators without a cited paper, each acts on SSBP3: MAPK1 [iPTMnet]
Signalling regulators without a cited paper, each activates SSBP3: MAPK3 [PhosphoNetworks, Wang]
AR (Androgen receptor) regulates transcription of SSBP3 [HTRIdb; PMID 20610535]
FOXP3 (Forkhead box protein P3) regulates transcription of SSBP3 [HTRIdb; PMID 20554955]
TRIM28 (Transcription intermediary factor 1-beta) regulates transcription of SSBP3 [PAZAR; PMID 17542650]
Phosphorylation at Tyr23 by LCK [PhosphoSite, SIGNOR; PMID 18080319]
Phosphorylation at Tyr25 by LCK [PhosphoSite, SIGNOR; PMID 18080319]
Binding partners, no direction known: IL36RN [HuRI, IntAct; PMID 25416956, 32296183]; LDB1 [HINT, HPRD, HuRI, IntAct; PMID 30833792, 33961781, 12381786, 25416956]; LDB2 [DIP, HINT; PMID 18330356]; LMX1B [HINT, IntAct, Lit-BM-17; PMID 30833792, 33961781, 20211142, 26186194]; PIN1 [HuRI, IntAct; PMID 25416956, 32296183]; YES1 [HuRI, IntAct; PMID 25416956, 32296183]

Intercellular roles and location: intracellular